benzotriphenylene
Danio rerio, Comparative Toxicogenomics Database, MeSH C006710

Benzotriphenylene results in increased expression of protein:
- cyp1a (PMID 29094189)

Effects on cell and tissue processes:
- [benzotriphenylene affects larval behavior] which affects chemosensory behavior (PMID 29094189)
- benzotriphenylene affects larval behavior (PMID 29094189)
- [benzotriphenylene affects larval behavior] which affects optomotor response (PMID 29094189)
